Pathway figure: Role and Therapeutic Potential of Macropinocytosis in Cancer
Paper: The Role and Therapeutic Potential of Macropinocytosis in Cancer. Zejing Qiu, et al. Front Pharmacol. 2022;13:919819. PMC9421435, F4
Candidate Homo sapiens genes, from OCR of the figure and alias matching: TPM1, CCL5, CXCL1, IL6

Caption: Macropinocytosis in the tumor microenvironment. Macropinocytosis in CAFs provides PDAC with a source of amino acids, while CDEs taken up by cancer cells through pathways similar to macropinocytosis promote tumor growth. Neutral lipids accumulating in lung neutrophils are transferred to metastatic tumor cells via the macropinocytosis-lysosome pathway, enhancing their survival and proliferation. Nab-paclitaxel absorbed via macropinocytosis enhances the polarization of M1-type macrophages and the inhibition of tumor cells. Endothelial cells in PCs have characteristics that facilitate macropinocytosis that promotes cancer growth. Macropinocytosis by BMSCs is important in cancer progression via uptake of exosomes.
